UDP-alpha-D-galactofuranose biosynthesis (MetaCyc pathway; reactions matched in BKMS-react)

1. UDP-alpha-D-galactopyranose = UDP-alpha-D-galactofuranose
   enzyme: UDP-galactopyranose mutase (EC 5.4.99.9) [Escherichia coli K-12 glf]
   note: natural substrates
   ids: KEGG R00505; MetaCyc GALPMUT-RXN; BRENDA BR256
Gene names in square brackets are Swiss-Prot proteins with that EC number.